Equation: (2S)-2-hydroxy-3-oxobutyl phosphate + 5-amino-6-(D-ribitylamino)uracil = 6,7-dimethyl-8-(1-D-ribityl)lumazine + phosphate + 2 H2O + H(+)
Participants:
- (2S)-2-hydroxy-3-oxobutyl phosphate [(2S)-2-hydroxy-3-oxobutyl phosphate(2−)]: CHEBI:58830; formula C4H7O6P, charge -2; SMILES CC(=O)[C@@H](O)COP(=O)([O-])[O-]
- 5-amino-6-(D-ribitylamino)uracil: CHEBI:15934; formula C9H16N4O6, charge 0; SMILES Nc1c(NC[C@H](O)[C@H](O)[C@H](O)CO)[nH]c(=O)[nH]c1=O
- 6,7-dimethyl-8-(1-D-ribityl)lumazine [6,7-dimethyl-8-(1-D-ribityl)lumazine(1−)]: CHEBI:58201; formula C13H17N4O6, charge -1; SMILES Cc1nc2c(=O)[n-]c(=O)nc-2n(C[C@H](O)[C@H](O)[C@H](O)CO)c1C
- phosphate [hydrogenphosphate]: CHEBI:43474; formula HO4P, charge -2; SMILES O=P([O-])([O-])O
- H(+) [hydron]: CHEBI:15378; formula H, charge 1; SMILES [H+]
- 2 x H2O [water]: CHEBI:15377; formula H2O, charge 0; SMILES O
Reaction SMILES (left to right): CC(=O)[C@@H](O)COP(=O)([O-])[O-].NC1=C(NC[C@H](O)[C@H](O)[C@H](O)CO)NC(=O)NC1=O>>CC1=C(C)N(C[C@H](O)[C@H](O)[C@H](O)CO)/C2=N/C(=O)[N-]C(=O)C2=N1.O=P([O-])([O-])O.[H]O[H].[H]O[H].[H+]
Status: approved, chemically balanced.

Enzymes curated in Swiss-Prot (616 proteins, 605 organisms):
- Aquifex aeolicus (strain VF5): ribH (O66529; experimental; PMID:11237620, PMID:12603336)
- Bacillus anthracis: ribH (Q81MB5; experimental; PMID:20823551)
- Bacillus subtilis (strain 168): ribH (P11998; experimental; PMID:12581640, PMID:7893702)
- Brucella abortus (strain 2308): ribH2 (Q2YKV1; experimental; PMID:10482294, PMID:16165152, PMID:20195542); ribH1 (Q2YNC6; experimental; PMID:16923880, PMID:20195542)
- Brucella melitensis biotype 1 (strain ATCC 23456 / CCUG 17765 / NCTC 10094 / 16M): ribH2 (P61712); ribH1 (Q8YGH2; experimental; PMID:17854827)
- Escherichia coli (strain K12): ribE (P61714; experimental; PMID:8969176)
- Mesorhizobium japonicum (strain LMG 29417 / CECT 9101 / MAFF 303099) (Mesorhizobium loti (strain MAFF 303099)): ribH1 (Q983B0; experimental; PMID:17854827); ribH2 (Q986N2; experimental; PMID:17854827)
- Methanocaldococcus jannaschii (strain ATCC 43067 / DSM 2661 / JAL-1 / JCM 10045 / NBRC 100440) (Methanococcus jannaschii): ribH (Q57751; experimental; PMID:12603336)
- Saccharomyces cerevisiae (strain ATCC 204508 / S288c) (Baker's yeast): RIB4 (P50861; experimental; PMID:8969176)
- Schizosaccharomyces pombe (strain 972 / ATCC 24843) (Fission yeast): rib4 (Q9UUB1; experimental; PMID:11856310)
- Acetivibrio thermocellus (strain ATCC 27405 / DSM 1237 / JCM 9322 / NBRC 103400 / NCIMB 10682 / NRRL B-4536 / VPI 7372) (Clostridium thermocellum): ribH (A3DBL9; by sequence model)
- Acidithiobacillus ferrooxidans (strain ATCC 23270 / DSM 14882 / CIP 104768 / NCIMB 8455) (Ferrobacillus ferrooxidans (strain ATCC 23270)): ribH (B7J444; by sequence model)
- Acidithiobacillus ferrooxidans (strain ATCC 53993 / BNL-5-31) (Leptospirillum ferrooxidans (ATCC 53993)): ribH (B5ELV8; by sequence model)
- Acidothermus cellulolyticus (strain ATCC 43068 / DSM 8971 / 11B): ribH (A0LUD3; by sequence model)
- Acidovorax ebreus (strain TPSY) (Diaphorobacter sp. (strain TPSY)): ribH (B9MBL6; by sequence model)
- Acidovorax sp. (strain JS42): ribH (A1W9I3; by sequence model)
- Acinetobacter baumannii (strain AB0057): ribH (B7I251; by sequence model)
- Acinetobacter baumannii (strain AB307-0294): ribH (B7GUW3; by sequence model)
- Acinetobacter baumannii (strain ACICU): ribH (B2I1Q0; by sequence model)
- Acinetobacter baumannii (strain ATCC 17978 / DSM 105126 / CIP 53.77 / LMG 1025 / NCDC KC755 / 5377): ribH (A3MA34; by sequence model)
- Acinetobacter baumannii (strain AYE): ribH (B0V9X5; by sequence model)
- Acinetobacter baumannii (strain SDF): ribH (B0VPU0; by sequence model)
- Acinetobacter baylyi (strain ATCC 33305 / BD413 / ADP1): ribH (Q6F6V3; by sequence model)
- Actinobacillus pleuropneumoniae (Haemophilus pleuropneumoniae): ribH (P50856; by sequence model)
- Actinobacillus pleuropneumoniae serotype 3 (strain JL03): ribH (B0BTN9; by sequence model)
- Actinobacillus pleuropneumoniae serotype 5b (strain L20): ribH (A3MZA3; by sequence model)
- Actinobacillus pleuropneumoniae serotype 7 (strain AP76): ribH (B3H0P9; by sequence model)
- Actinobacillus succinogenes (strain ATCC 55618 / DSM 22257 / CCUG 43843 / 130Z): ribH (A6VPE9; by sequence model)
- Aeropyrum pernix (strain ATCC 700893 / DSM 11879 / JCM 9820 / NBRC 100138 / K1): ribH (Q9YC88; by sequence model)
- Afipia carboxidovorans (strain ATCC 49405 / DSM 1227 / KCTC 32145 / OM5) (Oligotropha carboxidovorans): ribH (B6JGI3; by sequence model)
- Agathobacter rectalis (strain ATCC 33656 / DSM 3377 / JCM 17463 / KCTC 5835 / VPI 0990) (Eubacterium rectale): ribH (C4Z8N0; by sequence model)
- Agrobacterium fabrum (strain C58 / ATCC 33970) (Agrobacterium tumefaciens (strain C58)): ribH (Q8UG70; by sequence model)
- Albidiferax ferrireducens (strain ATCC BAA-621 / DSM 15236 / T118) (Rhodoferax ferrireducens): ribH (Q21V18; by sequence model)
- Aliarcobacter butzleri (strain RM4018) (Arcobacter butzleri): ribH (A8EVW3; by sequence model)
- Aliivibrio fischeri (Vibrio fischeri): ribH (Q8G9G4; by sequence model)
- Aliivibrio fischeri (strain ATCC 700601 / ES114) (Vibrio fischeri): ribH (Q5E6Z8; by sequence model)
- Aliivibrio fischeri (strain MJ11) (Vibrio fischeri): ribH (B5FBF8; by sequence model)
- Aliivibrio salmonicida (strain LFI1238) (Vibrio salmonicida (strain LFI1238)): ribH (B6EI99; by sequence model)
- Alkalilimnicola ehrlichii (strain ATCC BAA-1101 / DSM 17681 / MLHE-1): ribH (Q0ABQ4; by sequence model)
- Alkaliphilus metalliredigens (strain QYMF): ribH (A6TM20; by sequence model)
- Anaeromyxobacter dehalogenans (strain 2CP-C): ribH (Q2ILH7; by sequence model)
- Anaeromyxobacter dehalogenans (strain ATCC BAA-258 / DSM 21875 / 2CP-1): ribH (B8JEW4; by sequence model)
- Anaeromyxobacter sp. (strain Fw109-5): ribH (A7HDY3; by sequence model)
- Anaeromyxobacter sp. (strain K): ribH (B4UIM2; by sequence model)
- Anoxybacillus flavithermus (strain DSM 21510 / WK1): ribH (B7GKI1; by sequence model)
- Aquifex pyrophilus: ribH (Q8GLK5; by sequence model)
- Arabidopsis thaliana (Mouse-ear cress): At2g44050 (O80575)
- Archaeoglobus fulgidus (strain ATCC 49558 / DSM 4304 / JCM 9628 / NBRC 100126 / VC-16): ribH (O28152; by sequence model)
- Aromatoleum aromaticum (strain DSM 19018 / LMG 30748 / EbN1) (Azoarcus sp. (strain EbN1)): ribH (Q5P3H3; by sequence model)
- Arthrobacter sp. (strain FB24): ribH (A0JVK2; by sequence model)
- Azoarcus olearius: ribH (A1K280; by sequence model)
- Azorhizobium caulinodans (strain ATCC 43989 / DSM 5975 / JCM 20966 / LMG 6465 / NBRC 14845 / NCIMB 13405 / ORS 571): ribH (A8I0J5; by sequence model)
- Azotobacter vinelandii (strain DJ / ATCC BAA-1303): ribH (C1DLH8; by sequence model)
- Bacillus amyloliquefaciens (Bacillus velezensis): ribH (Q44681; by sequence model)
- Bacillus anthracis (strain A0248): ribH (C3P7P8; by sequence model)
- Bacillus anthracis (strain CDC 684 / NRRL 3495): ribH (C3LIX8; by sequence model)
- Bacillus cereus (strain 03BB102): ribH (C1EQY6; by sequence model)
- Bacillus cereus (strain AH187): ribH (B7HNM9; by sequence model)
- Bacillus cereus (strain AH820): ribH (B7JLW7; by sequence model)
- Bacillus cereus (strain ATCC 10987 / NRS 248): ribH (P61719; by sequence model)
- Bacillus cereus (strain ATCC 14579 / DSM 31 / CCUG 7414 / JCM 2152 / NBRC 15305 / NCIMB 9373 / NCTC 2599 / NRRL B-3711): ribH (Q818X5; by sequence model)
- Bacillus cereus (strain B4264): ribH (B7HAY5; by sequence model)
- Bacillus cereus (strain G9842): ribH (B7IWM6; by sequence model)
- Bacillus cereus (strain Q1): ribH (B9IWX5; by sequence model)
- Bacillus cereus (strain ZK / E33L): ribH (Q635G9; by sequence model)
- Bacillus licheniformis (strain ATCC 14580 / DSM 13 / JCM 2505 / CCUG 7422 / NBRC 12200 / NCIMB 9375 / NCTC 10341 / NRRL NRS-1264 / Gibson 46): ribH (Q65HW7; by sequence model)
- Bacillus mycoides (strain KBAB4) (Bacillus weihenstephanensis): ribH (A9VG51; by sequence model)
- Bacillus pumilus (strain SAFR-032): ribH (A8FER2; by sequence model)
- Bacillus thuringiensis (strain Al Hakam): ribH (A0RIB4; by sequence model)
- Bacillus thuringiensis subsp. konkukian (strain 97-27): ribH (Q6HE53; by sequence model)
- Bacillus velezensis (strain DSM 23117 / BGSC 10A6 / LMG 26770 / FZB42) (Bacillus amyloliquefaciens subsp. plantarum): ribH (A7Z674; by sequence model)
- Bacteroides fragilis (strain YCH46): ribH (Q64XS0; by sequence model)
- Bacteroides thetaiotaomicron (strain ATCC 29148 / DSM 2079 / JCM 5827 / CCUG 10774 / NCTC 10582 / VPI-5482 / E50): ribH (Q89ZW8; by sequence model)
- Bartonella bacilliformis (strain ATCC 35685 / KC583 / Herrer 020/F12,63): ribH (A1USI4; by sequence model)
- Bartonella henselae (strain ATCC 49882 / DSM 28221 / CCUG 30454 / Houston 1) (Rochalimaea henselae): ribH (Q9REF4; by sequence model)
- Bartonella quintana (strain Toulouse) (Rochalimaea quintana): ribH (Q6G005; by sequence model)
- Bartonella tribocorum (strain DSM 28219 / CCUG 45778 / CIP 105476 / IBS 506): ribH (A9IVC0; by sequence model)
- Bdellovibrio bacteriovorus (strain ATCC 15356 / DSM 50701 / NCIMB 9529 / HD100): ribH (P61720; by sequence model)
- Beijerinckia indica subsp. indica (strain ATCC 9039 / DSM 1715 / NCIMB 8712): ribH (B2ICH3; by sequence model)
- Bifidobacterium longum subsp. infantis (strain ATCC 15697 / DSM 20088 / JCM 1222 / NCTC 11817 / S12): ribH (B7GN04; by sequence model)
- Blochmanniella floridana: ribH (Q7VRI2; by sequence model)
- Blochmanniella pennsylvanica (strain BPEN): ribH (Q494E6; by sequence model)
- Bordetella bronchiseptica (strain ATCC BAA-588 / NCTC 13252 / RB50) (Alcaligenes bronchisepticus): ribH (Q7WNT3; by sequence model)
- Bordetella parapertussis (strain 12822 / ATCC BAA-587 / NCTC 13253): ribH (Q7W143; by sequence model)
- Bordetella pertussis (strain Tohama I / ATCC BAA-589 / NCTC 13251): ribH (Q7VTN4; by sequence model)
- Bordetella petrii (strain ATCC BAA-461 / DSM 12804 / CCUG 43448 / CIP 107267 / Se-1111R): ribH (A9I6G5; by sequence model)
- Brachyspira hyodysenteriae (strain ATCC 49526 / WA1): ribH (C0QVI8; by sequence model)
- Bradyrhizobium diazoefficiens (strain JCM 10833 / BCRC 13528 / IAM 13628 / NBRC 14792 / USDA 110): ribH2 (Q89DI7; by sequence model); ribH1 (Q89K80; by sequence model)
- Brucella abortus biovar 1 (strain 9-941): ribH2 (P61711; by sequence model); ribH1 (Q57DY1; by sequence model)
- Brucella suis biovar 1 (strain 1330): ribH2 (P61713; by sequence model); ribH1 (Q8G1E8; by sequence model)
- Buchnera aphidicola subsp. Acyrthosiphon pisum (strain 5A): ribH (B8D9N6; by sequence model)
- Buchnera aphidicola subsp. Acyrthosiphon pisum (strain APS) (Acyrthosiphon pisum symbiotic bacterium): ribH (Q9ZNM0; by sequence model)
- Buchnera aphidicola subsp. Acyrthosiphon pisum (strain Tuc7): ribH (B8D7Y8; by sequence model)
- Buchnera aphidicola subsp. Baizongia pistaciae (strain Bp): ribH (Q89AB1; by sequence model)
- Buchnera aphidicola subsp. Schizaphis graminum (strain Sg): ribH (Q8K9A6; by sequence model)
- Burkholderia ambifaria (strain ATCC BAA-244 / DSM 16087 / CCUG 44356 / LMG 19182 / AMMD) (Burkholderia cepacia (strain AMMD)): ribH (Q0BHJ7; by sequence model)
- Burkholderia ambifaria (strain MC40-6): ribH (B1YUJ2; by sequence model)
- Burkholderia cenocepacia (strain ATCC BAA-245 / DSM 16553 / LMG 16656 / NCTC 13227 / J2315 / CF5610) (Burkholderia cepacia (strain J2315)): ribH (B4EBT8; by sequence model)
- Burkholderia cenocepacia (strain HI2424): ribH (A0K5D2; by sequence model)
- Burkholderia mallei (strain ATCC 23344): ribH (Q62HV4; by sequence model)
- Burkholderia mallei (strain NCTC 10229): ribH (A2S9D4; by sequence model)
- Burkholderia mallei (strain NCTC 10247): ribH (A3MMR3; by sequence model)
- Burkholderia mallei (strain SAVP1): ribH (A1V1K5; by sequence model)
- Burkholderia multivorans (strain ATCC 17616 / 249): ribH (A9AF24; by sequence model)
- Burkholderia orbicola (strain AU 1054): ribH (Q1BYB6; by sequence model)
- Burkholderia orbicola (strain MC0-3): ribH (B1JX76; by sequence model)
- Burkholderia pseudomallei (strain 1106a): ribH (A3NY88; by sequence model)
- Burkholderia pseudomallei (strain 668): ribH (A3NCF9; by sequence model)
- Burkholderia pseudomallei (strain K96243): ribH (Q63RP5; by sequence model)
- Burkholderia vietnamiensis (strain G4 / LMG 22486) (Burkholderia cepacia (strain R1808)): ribH (A4JC82; by sequence model)
- Caldicellulosiruptor bescii (strain ATCC BAA-1888 / DSM 6725 / KCTC 15123 / Z-1320) (Anaerocellum thermophilum): ribH (B9MPC6; by sequence model)
- Caldicellulosiruptor saccharolyticus (strain ATCC 43494 / DSM 8903 / Tp8T 6331): ribH (A4XHM5; by sequence model)
- Campylobacter concisus (strain 13826): ribH (A7ZBS6; by sequence model)
- Campylobacter curvus (strain 525.92): ribH (A7GWZ6; by sequence model)
- Campylobacter fetus subsp. fetus (strain 82-40): ribH (A0RQJ7; by sequence model)
- Campylobacter hominis (strain ATCC BAA-381 / DSM 21671 / CCUG 45161 / LMG 19568 / NCTC 13146 / CH001A): ribH (A7HZG0; by sequence model)
- Campylobacter jejuni (strain RM1221): ribH (Q5HW84; by sequence model)
- Campylobacter jejuni subsp. doylei (strain ATCC BAA-1458 / RM4099 / 269.97): ribH (A7H4Z4; by sequence model)
- Campylobacter jejuni subsp. jejuni serotype O:2 (strain ATCC 700819 / NCTC 11168): ribH (Q9PIB9; by sequence model)
- Campylobacter jejuni subsp. jejuni serotype O:23/36 (strain 81-176): ribH (A1VYA3; by sequence model)
- Campylobacter jejuni subsp. jejuni serotype O:6 (strain 81116 / NCTC 11828): ribH (A8FKH0; by sequence model)
- Campylobacter lari (strain RM2100 / D67 / ATCC BAA-1060): ribH (B9KFN9; by sequence model)
- Carboxydothermus hydrogenoformans (strain ATCC BAA-161 / DSM 6008 / Z-2901): ribH (Q3AC30; by sequence model)
- Caulobacter vibrioides (strain ATCC 19089 / CIP 103742 / CB 15) (Caulobacter crescentus): ribH2 (Q9A8J4; by sequence model); ribH1 (Q9A9S4; by sequence model)
- Chlamydia abortus (strain DSM 27085 / S26/3) (Chlamydophila abortus): ribH (Q5L4Z3; by sequence model)
- Chlamydia caviae (strain ATCC VR-813 / DSM 19441 / 03DC25 / GPIC) (Chlamydophila caviae): ribH (Q821P5; by sequence model)
- Chlamydia felis (strain Fe/C-56) (Chlamydophila felis): ribH (Q255Z6; by sequence model)
- Chlamydia muridarum (strain MoPn / Nigg): ribH (Q9PLJ4; by sequence model)
- Chlamydia pneumoniae (Chlamydophila pneumoniae): ribH (Q9Z733; by sequence model)
- Chlamydia trachomatis serovar A (strain ATCC VR-571B / DSM 19440 / HAR-13): ribH (Q3KKW2; by sequence model)
- Chlamydia trachomatis serovar D (strain ATCC VR-885 / DSM 19411 / UW-3/Cx): ribH (O84737; by sequence model)
- Chlamydia trachomatis serovar L2 (strain ATCC VR-902B / DSM 19102 / 434/Bu): ribH (B0B8V8; by sequence model)
- Chlamydia trachomatis serovar L2b (strain UCH-1/proctitis): ribH (B0BAI7; by sequence model)
- Chlorobaculum parvum (strain DSM 263 / NCIMB 8327) (Chlorobium vibrioforme subsp. thiosulfatophilum): ribH (B3QL67; by sequence model)
- Chlorobaculum tepidum (strain ATCC 49652 / DSM 12025 / NBRC 103806 / TLS) (Chlorobium tepidum): ribH (Q8KAW4; by sequence model)
- Chlorobium chlorochromatii (strain CaD3): ribH (Q3AUB5; by sequence model)
- Chlorobium limicola (strain DSM 245 / NBRC 103803 / 6330): ribH (B3EHV0; by sequence model)
- Chlorobium luteolum (strain DSM 273 / BCRC 81028 / 2530) (Pelodictyon luteolum): ribH (Q3B1F0; by sequence model)
- Chlorobium phaeobacteroides (strain BS1): ribH (B3EL33; by sequence model)
- Chlorobium phaeobacteroides (strain DSM 266 / SMG 266 / 2430): ribH (A1BJF9; by sequence model)
- Chlorobium phaeovibrioides (strain DSM 265 / 1930) (Prosthecochloris vibrioformis (strain DSM 265)): ribH (A4SGN3; by sequence model)
- Chloroflexus aurantiacus (strain ATCC 29364 / DSM 637 / Y-400-fl): ribH (B9LIH3; by sequence model)
- Chloroflexus aurantiacus (strain ATCC 29366 / DSM 635 / J-10-fl): ribH (A9WFR1; by sequence model)
- Chloroherpeton thalassium (strain ATCC 35110 / GB-78): ribH (B3QWR1; by sequence model)
- Christiangramia forsetii (strain DSM 17595 / CGMCC 1.15422 / KT0803) (Gramella forsetii): ribH (A0LZH6; by sequence model)
- Chromobacterium violaceum (strain ATCC 12472 / DSM 30191 / JCM 1249 / CCUG 213 / NBRC 12614 / NCIMB 9131 / NCTC 9757 / MK): ribH (Q7NVF3; by sequence model)
- Citrifermentans bemidjiense (strain ATCC BAA-1014 / DSM 16622 / JCM 12645 / Bem) (Geobacter bemidjiensis): ribH (B5E854; by sequence model)
- Citrobacter koseri (strain ATCC BAA-895 / CDC 4225-83 / SGSC4696): ribH (A8AK39; by sequence model)
- Clavibacter michiganensis subsp. michiganensis (strain NCPPB 382): ribH (A5CPK0; by sequence model)
- Clavibacter sepedonicus (Clavibacter michiganensis subsp. sepedonicus): ribH (B0RC64; by sequence model)
- Clostridium acetobutylicum (strain ATCC 824 / DSM 792 / JCM 1419 / IAM 19013 / LMG 5710 / NBRC 13948 / NRRL B-527 / VKM B-1787 / 2291 / W): ribH (Q97LG8; by sequence model)
- Clostridium beijerinckii (strain ATCC 51743 / NCIMB 8052) (Clostridium acetobutylicum): ribH (A6LSS9; by sequence model)
- Clostridium botulinum (strain 657 / Type Ba4): ribH (C3L2U0; by sequence model)
- Clostridium botulinum (strain ATCC 19397 / Type A): ribH (A7FXC4; by sequence model)
- Clostridium botulinum (strain Alaska E43 / Type E3): ribH (B2V4J4; by sequence model)
- Clostridium botulinum (strain Eklund 17B / Type B): ribH (B2TJ82; by sequence model)
- Clostridium botulinum (strain Hall / ATCC 3502 / NCTC 13319 / Type A): ribH (A5I5U9; by sequence model)
- Clostridium botulinum (strain Kyoto / Type A2): ribH (C1FV67; by sequence model)
- Clostridium botulinum (strain Langeland / NCTC 10281 / Type F): ribH (A7GH84; by sequence model)
- Clostridium botulinum (strain Loch Maree / Type A3): ribH (B1KZ46; by sequence model)
- Clostridium botulinum (strain Okra / Type B1): ribH (B1IL45; by sequence model)
- Clostridium kluyveri (strain ATCC 8527 / DSM 555 / NBRC 12016 / NCIMB 10680 / K1): ribH (A5MZ82; by sequence model)
- Clostridium kluyveri (strain NBRC 12016): ribH (B9E377; by sequence model)
- Clostridium novyi (strain NT): ribH (A0Q3H6; by sequence model)
- Clostridium perfringens (strain 13 / Type A): ribH (Q8XMW9; by sequence model)
- Clostridium perfringens (strain ATCC 13124 / DSM 756 / JCM 1290 / NCIMB 6125 / NCTC 8237 / Type A): ribH (Q0TTN7; by sequence model)
- Clostridium perfringens (strain SM101 / Type A): ribH (Q0SVI9; by sequence model)
- Clostridium tetani (strain Massachusetts / E88): ribH (Q897Q7; by sequence model)
- Colwellia psychrerythraea (strain 34H / ATCC BAA-681) (Vibrio psychroerythus): ribH (Q485J2; by sequence model)
- Corynebacterium ammoniagenes (Brevibacterium ammoniagenes): ribH (O24753; by sequence model)
- Corynebacterium aurimucosum (strain ATCC 700975 / DSM 44827 / CIP 107346 / CN-1) (Corynebacterium nigricans): ribH (C3PG33; by sequence model)
- Corynebacterium diphtheriae (strain ATCC 700971 / NCTC 13129 / Biotype gravis): ribH (P61721; by sequence model)
- Corynebacterium efficiens (strain DSM 44549 / YS-314 / AJ 12310 / JCM 11189 / NBRC 100395): ribH (Q8FT58; by sequence model)
- Corynebacterium glutamicum (strain ATCC 13032 / DSM 20300 / JCM 1318 / BCRC 11384 / CCUG 27702 / LMG 3730 / NBRC 12168 / NCIMB 10025 / NRRL B-2784 / 534): ribH (Q8NQ53; by sequence model)
- Corynebacterium glutamicum (strain R): ribH (A4QEG8; by sequence model)
- Corynebacterium jeikeium (strain K411): ribH (Q4JVI6; by sequence model)
- Corynebacterium kroppenstedtii (strain DSM 44385 / JCM 11950 / CIP 105744 / CCUG 35717): ribH (C4LIS3; by sequence model)
- Corynebacterium urealyticum (strain ATCC 43042 / DSM 7109): ribH (B1VDP6; by sequence model)
- Coxiella burnetii (strain CbuG_Q212) (Coxiella burnetii (strain Q212)): ribH (B6J134; by sequence model)
- Coxiella burnetii (strain CbuK_Q154) (Coxiella burnetii (strain Q154)): ribH (B6J943; by sequence model)
- Coxiella burnetii (strain Dugway 5J108-111): ribH (A9KC67; by sequence model)
- Coxiella burnetii (strain RSA 331 / Henzerling II): ribH (A9NCD4; by sequence model)
- Coxiella burnetii (strain RSA 493 / Nine Mile phase I): ribH (Q83DP8; by sequence model)
- Crocosphaera subtropica (strain ATCC 51142 / BH68) (Cyanothece sp. (strain ATCC 51142)): ribH (B1WW99; by sequence model)
- Cronobacter sakazakii (strain ATCC BAA-894) (Enterobacter sakazakii): ribH (A7MFG5; by sequence model)
- Cupriavidus metallidurans (strain ATCC 43123 / DSM 2839 / NBRC 102507 / CH34) (Ralstonia metallidurans): ribH (Q1LJV9; by sequence model)
- Cupriavidus necator (strain ATCC 17699 / DSM 428 / KCTC 22496 / NCIMB 10442 / H16 / Stanier 337) (Ralstonia eutropha): ribH (Q0K7T9; by sequence model)
- Cupriavidus pinatubonensis (strain JMP 134 / LMG 1197) (Cupriavidus necator (strain JMP 134)): ribH (Q474N4; by sequence model)
- Cutibacterium acnes (strain DSM 16379 / KPA171202) (Propionibacterium acnes): ribH (Q6A6Y6; by sequence model)
- Cytophaga hutchinsonii (strain ATCC 33406 / DSM 1761 / CIP 103989 / NBRC 15051 / NCIMB 9469 / D465): ribH (Q11NR0; by sequence model)
- Dehalococcoides mccartyi (strain ATCC BAA-2100 / JCM 16839 / KCTC 5957 / BAV1): ribH (A5FQE3; by sequence model)
- Dehalococcoides mccartyi (strain ATCC BAA-2266 / KCTC 15142 / 195) (Dehalococcoides ethenogenes (strain 195)): ribH (Q3Z799; by sequence model)
- Dehalococcoides mccartyi (strain CBDB1): ribH (Q3ZY85; by sequence model)
- Deinococcus deserti (strain DSM 17065 / CIP 109153 / LMG 22923 / VCD115): ribH (C1CYL1; by sequence model)
- Deinococcus geothermalis (strain DSM 11300 / CIP 105573 / AG-3a): ribH (Q1J1M8; by sequence model)
- Deinococcus radiodurans (strain ATCC 13939 / DSM 20539 / JCM 16871 / CCUG 27074 / LMG 4051 / NBRC 15346 / NCIMB 9279 / VKM B-1422 / R1): ribH (Q9RXZ8; by sequence model)
- Desulfatibacillum aliphaticivorans: ribH (B8FJ77; by sequence model)
- Desulfitobacterium hafniense (strain DSM 10664 / DCB-2): ribH (B8FXB6; by sequence model)
- Desulfitobacterium hafniense (strain Y51): ribH (Q24WY8; by sequence model)
- Desulforamulus reducens (strain ATCC BAA-1160 / DSM 100696 / MI-1) (Desulfotomaculum reducens): ribH (A4J6A4; by sequence model)
- Desulforapulum autotrophicum (strain ATCC 43914 / DSM 3382 / VKM B-1955 / HRM2) (Desulfobacterium autotrophicum): ribH (C0QKW7; by sequence model)
- Desulforudis audaxviator (strain MP104C): ribH (B1I2D4; by sequence model)
- Desulfosudis oleivorans (strain DSM 6200 / JCM 39069 / Hxd3) (Desulfococcus oleovorans): ribH (A8ZTU7; by sequence model)
- Desulfotalea psychrophila (strain LSv54 / DSM 12343): ribH (Q6AP94; by sequence model)
- Desulfovibrio desulfuricans (strain ATCC 27774 / DSM 6949 / MB): ribH (B8J193; by sequence model)
- Ectopseudomonas mendocina (strain ymp) (Pseudomonas mendocina): ribH (A4XZ35; by sequence model)
- Edwardsiella ictaluri (strain 93-146): ribH (C5BCH5; by sequence model)
- Endomicrobium trichonymphae: ribH (B1H0H9; by sequence model)
- Enterobacter sp. (strain 638): ribH (A4W787; by sequence model)
- Erwinia tasmaniensis (strain DSM 17950 / CFBP 7177 / CIP 109463 / NCPPB 4357 / Et1/99): ribH (B2VHS9; by sequence model)
- Erythrobacter litoralis (strain HTCC2594): ribH (Q2NAP7; by sequence model)
- Escherichia coli (strain 55989 / EAEC): ribH (B7L649; by sequence model)
- Escherichia coli (strain ATCC 8739 / DSM 1576 / NBRC 3972 / NCIMB 8545 / WDCM 00012 / Crooks): ribH (B1J034; by sequence model)
- Escherichia coli (strain K12 / DH10B): ribH (B1XF03; by sequence model)
- Escherichia coli (strain K12 / MC4100 / BW2952): ribH (C4ZTH2; by sequence model)
- Escherichia coli (strain SE11): ribH (B6HZL6; by sequence model)
- Escherichia coli (strain SMS-3-5 / SECEC): ribH (B1LJG5; by sequence model)
- Escherichia coli O127:H6 (strain E2348/69 / EPEC): ribH (B7UJN8; by sequence model)
- Escherichia coli O139:H28 (strain E24377A / ETEC): ribH (A7ZIG8; by sequence model)
- Escherichia coli O157:H7: ribH (P61717; by sequence model)
- Escherichia coli O157:H7 (strain EC4115 / EHEC): ribH (B5Z3R9; by sequence model)
- Escherichia coli O17:K52:H18 (strain UMN026 / ExPEC): ribH (B7N8W7; by sequence model)
- Escherichia coli O45:K1 (strain S88 / ExPEC): ribH (B7MD73; by sequence model)
- Escherichia coli O6:H1 (strain CFT073 / ATCC 700928 / UPEC): ribH (P61715; by sequence model)
- Escherichia coli O6:K15:H31 (strain 536 / UPEC): ribH (Q0TKM6; by sequence model)
- Escherichia coli O7:K1 (strain IAI39 / ExPEC): ribH (B7NJ82; by sequence model)
- Escherichia coli O8 (strain IAI1): ribH (B7M3Q4; by sequence model)
- Escherichia coli O81 (strain ED1a): ribH (B7MQD0; by sequence model)
- Escherichia coli O9:H4 (strain HS): ribH (A7ZX67; by sequence model)
- Escherichia fergusonii (strain ATCC 35469 / DSM 13698 / CCUG 18766 / IAM 14443 / JCM 21226 / LMG 7866 / NBRC 102419 / NCTC 12128 / CDC 0568-73): ribH (B7LMH2; by sequence model)
- Exiguobacterium artemiae (strain DSM 17290 / CCUG 55495 / CIP 109462 / JCM 13490 / 255-15) (Exiguobacterium sibiricum): ribH (B1YEJ3; by sequence model)
- Flavobacterium johnsoniae (strain ATCC 17061 / DSM 2064 / JCM 8514 / BCRC 14874 / CCUG 350202 / NBRC 14942 / NCIMB 11054 / UW101) (Cytophaga johnsonae): ribH (A5FNH3; by sequence model)
- Flavobacterium psychrophilum (strain ATCC 49511 / DSM 21280 / CIP 103535 / JIP02/86): ribH (A6H143; by sequence model)
- Frankia casuarinae (strain DSM 45818 / CECT 9043 / HFP020203 / CcI3): ribH (Q2J850; by sequence model)
- Fusobacterium nucleatum subsp. nucleatum (strain ATCC 25586 / DSM 15643 / BCRC 10681 / CIP 101130 / JCM 8532 / KCTC 2640 / LMG 13131 / VPI 4355): ribH (Q8RIR4; by sequence model)
- Gemmatimonas aurantiaca (strain DSM 14586 / JCM 11422 / NBRC 100505 / T-27): ribH (C1A8F6; by sequence model)
- Geobacillus kaustophilus (strain HTA426): ribH (Q5KXK7; by sequence model)
- Geobacillus sp. (strain WCH70): ribH (C5D3M9; by sequence model)
- Geobacillus thermodenitrificans (strain NG80-2): ribH (A4IQG7; by sequence model)
- Geobacter metallireducens (strain ATCC 53774 / DSM 7210 / GS-15): ribH (Q39V66; by sequence model)
- Geobacter sp. (strain M21): ribH (C6E3M5; by sequence model)
- Geobacter sulfurreducens (strain ATCC 51573 / DSM 12127 / PCA): ribH (P61723; by sequence model)
- Geotalea daltonii (strain DSM 22248 / JCM 15807 / FRC-32) (Geobacter daltonii): ribH (B9M1E6; by sequence model)
- Geotalea uraniireducens (strain Rf4) (Geobacter uraniireducens): ribH (A5G3J9; by sequence model)
- Glaesserella parasuis serovar 5 (strain SH0165) (Haemophilus parasuis): ribH (B8F5Z8; by sequence model)
- Gloeobacter violaceus (strain ATCC 29082 / PCC 7421): ribH (Q7NLS9; by sequence model)
- Haemophilus ducreyi (strain 35000HP / ATCC 700724): ribH (Q7VM44; by sequence model)
- Haemophilus influenzae (strain 86-028NP): ribH (Q4QKN2; by sequence model)
- Haemophilus influenzae (strain ATCC 51907 / DSM 11121 / KW20 / Rd): ribH (P45149; by sequence model)
- Haemophilus influenzae (strain PittEE): ribH (A5UCB8; by sequence model)
- Haemophilus influenzae (strain PittGG): ribH (A5UF15; by sequence model)
- Hahella chejuensis (strain KCTC 2396): ribH (Q2S9R9; by sequence model)
- Halalkalibacterium halodurans (strain ATCC BAA-125 / DSM 18197 / FERM 7344 / JCM 9153 / C-125) (Bacillus halodurans): ribH (Q9KCL4; by sequence model)
- Halobacterium salinarum (strain ATCC 29341 / DSM 671 / R1): ribH (B0R3T7; by sequence model)
- Halobacterium salinarum (strain ATCC 700922 / JCM 11081 / NRC-1) (Halobacterium halobium): ribH (Q9HRM5; by sequence model)
- Halorhodospira halophila (strain DSM 244 / SL1) (Ectothiorhodospira halophila (strain DSM 244 / SL1)): ribH (A1WVG1; by sequence model)
- Halorubrum lacusprofundi (strain ATCC 49239 / DSM 5036 / JCM 8891 / ACAM 34): ribH (B9LUV3; by sequence model)
- Helicobacter acinonychis (strain Sheeba): ribH (Q17Z25; by sequence model)
- Helicobacter hepaticus (strain ATCC 51449 / 3B1): ribH (Q7VK54; by sequence model)
- Helicobacter pylori (strain ATCC 700392 / 26695) (Campylobacter pylori): ribH (O24854; by sequence model)
- Helicobacter pylori (strain DSM 105292 / G27): ribH (B5Z6D8; by sequence model)
- Helicobacter pylori (strain HPAG1): ribH (Q1CVF3; by sequence model)
- Helicobacter pylori (strain J99 / ATCC 700824) (Campylobacter pylori J99): ribH (Q9ZN56; by sequence model)
- Helicobacter pylori (strain P12): ribH (B6JPA1; by sequence model)
- Helicobacter pylori (strain Shi470): ribH (B2UW06; by sequence model)
- Herpetosiphon aurantiacus (strain ATCC 23779 / DSM 785 / 114-95): ribH (A9B4R4; by sequence model)
- Histophilus somni (strain 129Pt) (Haemophilus somnus): ribH (Q0I3N6; by sequence model)
- Histophilus somni (strain 2336) (Haemophilus somnus): ribH (B0UU22; by sequence model)
- Hydrogenovibrio crunogenus (strain DSM 25203 / XCL-2) (Thiomicrospira crunogena): ribH (Q31FT1; by sequence model)
- Idiomarina loihiensis (strain ATCC BAA-735 / DSM 15497 / L2-TR): ribH (Q5QVF0; by sequence model)
- Jannaschia sp. (strain CCS1): ribH (Q28LT2; by sequence model)
- Kineococcus radiotolerans (strain ATCC BAA-149 / DSM 14245 / SRS30216): ribH (A6WCA2; by sequence model)
- Klebsiella pneumoniae subsp. pneumoniae (strain ATCC 700721 / MGH 78578): ribH (A6T5E8; by sequence model)
- Klebsiella variicola (strain 342) (Klebsiella pneumoniae): ribH (B5Y0X6; by sequence model)
- Kocuria rhizophila (strain ATCC 9341 / DSM 348 / NBRC 103217 / DC2201): ribH (B2GGU6; by sequence model)
- Kosmotoga olearia (strain ATCC BAA-1733 / DSM 21960 / TBF 19.5.1): ribH (C5CJ15; by sequence model)
- Lactiplantibacillus plantarum (strain ATCC BAA-793 / NCIMB 8826 / WCFS1) (Lactobacillus plantarum): ribH (Q88X16; by sequence model)
- Lactococcus lactis subsp. cremoris (strain MG1363): ribH (A2RLD8; by sequence model)
- Lactococcus lactis subsp. lactis (strain IL1403) (Streptococcus lactis): ribH (Q9CGU6; by sequence model)
- Laribacter hongkongensis (strain HLHK9): ribH (C1DB32; by sequence model)
- Lawsonia intracellularis (strain PHE/MN1-00): ribH (Q1MS15; by sequence model)
- Leifsonia xyli subsp. xyli (strain CTCB07): ribH (Q6AGR7; by sequence model)
- Leptospira biflexa serovar Patoc (strain Patoc 1 / ATCC 23582 / Paris): ribH (B0ST02; by sequence model)
- Leptospira biflexa serovar Patoc (strain Patoc 1 / Ames): ribH (B0SB77; by sequence model)
- Leptospira borgpetersenii serovar Hardjo-bovis (strain JB197): ribH (Q04Q79; by sequence model)
- Leptospira borgpetersenii serovar Hardjo-bovis (strain L550): ribH (Q054N5; by sequence model)
- Leptospira interrogans serogroup Icterohaemorrhagiae serovar Lai (strain 56601): ribH (Q8F8T9; by sequence model)
- Leptospira interrogans serogroup Icterohaemorrhagiae serovar copenhageni (strain Fiocruz L1-130): ribH (P61724; by sequence model)
- Leptothrix cholodnii (strain ATCC 51168 / LMG 8142 / SP-6) (Leptothrix discophora (strain SP-6)): ribH (B1XYF6; by sequence model)
- Leuconostoc citreum (strain KM20): ribH (B1MYJ5; by sequence model)
- Leuconostoc mesenteroides subsp. mesenteroides (strain ATCC 8293 / DSM 20343 / BCRC 11652 / CCM 1803 / JCM 6124 / NCDO 523 / NBRC 100496 / NCIMB 8023 / NCTC 12954 / NRRL B-1118 / 37Y): ribH (Q03XY9; by sequence model)
- Levilactobacillus brevis (strain ATCC 367 / BCRC 12310 / CIP 105137 / JCM 1170 / LMG 11437 / NCIMB 947 / NCTC 947) (Lactobacillus brevis): ribH (Q03PZ7; by sequence model)
- Limosilactobacillus reuteri (strain DSM 20016) (Lactobacillus reuteri): ribH (A5VJX0; by sequence model)
- Limosilactobacillus reuteri subsp. reuteri (strain JCM 1112) (Lactobacillus reuteri): ribH (B2G7B1; by sequence model)

Enzyme classification: EC 2.5.1.78, 6,7-dimethyl-8-ribityllumazine synthase
Gene Ontology function: GO:0000906 6,7-dimethyl-8-ribityllumazine synthase activity
Cross-references: EcoCyc LUMAZINESYN-RXN; MetaCyc LUMAZINESYN-RXN; KEGG R04457
Rhea entry RHEA:26152. (part 1 of 2)
